Regulon: LexA regulon
Organism: Ralstonia metallidurans CH34
Source: RegPrecise 3
Regulator type: Transcription factor
Regulation mode: repressor
Size: 13 genes in 10 operons
Method: comparative genomics reconstruction; positions are relative to the first gene's start codon
Biological process: SOS response
Effector: DNA damage
Regulator family: LexA
Regulator locus tag: Rmet_1981
Regulog: LexA - Ralstonia

Regulated operons:
- recA-recX. Site: TACTGTTTTTTTATACAGTA at -171 (score 6.1). Genes: recA (Rmet_0466): Recombinase A; recX (Rmet_0467): Regulatory protein RecX.
- lexA. Sites: TACTGTATAAAATCACAGCA at -63 (score 5.4); TACTGTTTAAACATACAGTG at -43 (score 6). Genes: lexA (Rmet_1981): SOS-response repressor and protease LexA (EC 3.4.21.88).
- H16_A1352. Site: TACTGTACATTCATACAGTA at -70 (score 6.2). Genes: H16_A1352 (Rmet_1177): Conserved hypothetical protein.
- dinB. Site: TACTGTACGTTTATACAGTA at -40 (score 6.1). Genes: dinB (Rmet_3545): DNA polymerase IV (EC 2.7.7.7).
- imuA-imuB-dnaE2. Site: TACTGTATAAACATACAGTA at -72 (score 6.4). Genes: imuA (Rmet_4128): Predicted RecA/RadA recombinase; imuB (Rmet_4129): DNA polymerase-like protein PA0670; dnaE2 (Rmet_4130): macromolecule metabolism; macromolecule synthesis, modification; dna - replication, repair, restr./modif..
- BPSS1334. Sites: CACTGTATATATTTACAGTA at -62 (score 6.3); AACTGTATGGATGAACAGTC at -43 (score 5.2). Genes: BPSS1334 (Rmet_1637): Conserved hypothetical protein.
- uvrD. Site: GGCTGTATGGATATACAGTG at -66 (score 5.6). Genes: uvrD (Rmet_0232): ATP-dependent DNA helicase II.
- uvrA. Site: CACTGTATGTTCATACAGTA at -150 (score 6.1). Genes: uvrA (Rmet_4549): Excinuclease ABC subunit A.
- H16_B2553. Site: CACTGTATATTTATACAGTG at -42 (score 6.3). Genes: H16_B2553 (Rmet_5910): Conserved hypothetical protein.
- PF04055. Site: TACTGTATATTTATACAGTA at -48 (score 6.5). Genes: PF04055 (Rmet_0742): DNA repair photolyase.
